Organism: Homo sapiens
Source: OmniPath curated transcription factor targets (part 2 of 2)

Targets, with the resources that list them, continued:
- CAP2: ENCODE-distal
- H4C9: ENCODE-distal
- SGK1: ENCODE-proximal
- GLTP: ENCODE-proximal
- ANAPC2: ENCODE-proximal
- DDX39B: ENCODE-proximal
- CDK5RAP3: ENCODE-proximal
- PDE4DIP: ENCODE-proximal
- FZD5: ENCODE-proximal
- SEPTIN5 (septin 5): ENCODE-proximal
- ESM1: ENCODE-distal
- SLC7A5: ENCODE-proximal
- GPR156: ENCODE-proximal
- DDX47: ENCODE-proximal
- TAGLN: ENCODE-distal
- AIG1: ENCODE-distal
- PGK1: ENCODE-distal
- MCM5: ENCODE-distal
- IGFL3: ENCODE-distal
- IKZF3: ENCODE-distal
- GYS1 (glycogen synthase 1): ENCODE-distal
- PHF19 (PHD finger protein 19): ENCODE-proximal
- SULT2B1: ENCODE-distal
- NEK8 (NIMA related kinase 8): ENCODE-proximal
- ICE1: ENCODE-proximal
- NAPSA: ENCODE-distal
- MICALL2: ENCODE-distal
- BOD1: ENCODE-proximal
- AKAP12: ENCODE-proximal
- TM7SF3: ENCODE-proximal
- CXCR4: ENCODE-distal
- HLA-DRB1: ENCODE-distal
- SLC47A1: ENCODE-distal
- HAMP: ENCODE-distal
- MICAL2: ENCODE-proximal
- ATXN1: ENCODE-proximal
- CHD4: ENCODE-distal
- CTCFL: ENCODE-distal
- MMP16: ENCODE-proximal
- ZNF746: ENCODE-proximal
- AOC2: ENCODE-proximal
- PLCD3: ENCODE-proximal
- SCN4B: ENCODE-proximal
- CD300A: ENCODE-distal
- SEMA6A: ENCODE-proximal
- H2AZ2: ENCODE-proximal
- TRPM5: ENCODE-proximal
- ELP6: ENCODE-proximal
- MYCN: ENCODE-proximal
- CEBPE (CCAAT enhancer binding protein epsilon): ENCODE-proximal
- INSYN2B: ENCODE-proximal
- TBX21: ENCODE-distal
- TM4SF5 (transmembrane 4 L six family member 5): ENCODE-distal
- DYNLRB1: ENCODE-proximal
- PTK2B: ENCODE-proximal
- SCD: ENCODE-proximal
- UBR4: ENCODE-distal
- ADGRG6: ENCODE-distal
- TNFAIP3: ENCODE-proximal
- PRAME: ENCODE-proximal
- CTAG2: ENCODE-distal
- IL2RG: ENCODE-distal
- VAT1L: ENCODE-distal
- FKBP5 (FKBP prolyl isomerase 5): ENCODE-proximal
- ANKRD6: ENCODE-proximal
- EGFLAM (EGF like, fibronectin type III and laminin G domains): ENCODE-proximal
- COL6A3: ENCODE-distal
- BTLA: ENCODE-distal
- GPRC5C: ENCODE-distal
- LRRC71: ENCODE-proximal
- SCAND3: ENCODE-distal
- TCTN3: ENCODE-proximal
- RSPH14: ENCODE-proximal
- STAT5A: ENCODE-distal
- HEYL: ENCODE-distal
- TBX1: ENCODE-proximal
- BLCAP: ENCODE-proximal
- TAF1C: ENCODE-proximal
- KRT19: ENCODE-distal
- ZNF365: ENCODE-distal
- CDKL1: ENCODE-distal
- ROS1: ENCODE-distal
- NECAB1: ENCODE-distal
- C1orf198: ENCODE-distal
- CHL1: ENCODE-distal
- H2BC18: ENCODE-distal
- CELA1: ENCODE-proximal
- PRPSAP1: ENCODE-distal
- ANG: ENCODE-proximal
- RGS16: ENCODE-proximal
- GPR61: ENCODE-proximal
- TAFA2: ENCODE-proximal
- RAB38: ENCODE-distal
- ACE: ENCODE-distal
- CCL2: ENCODE-distal
- SLC13A3 (solute carrier family 13 member 3): ENCODE-distal, ENCODE-proximal
- CREB5: ENCODE-proximal
- CRB2: ENCODE-proximal
- GOLPH3L: ENCODE-distal
- FXYD3: ENCODE-distal
- KRT80: ENCODE-distal
- DUSP22: ENCODE-proximal
- CSF1: ENCODE-distal
- ALKBH2: ENCODE-proximal
- ARRDC3: ENCODE-proximal
- DHRS13: ENCODE-proximal
- SRCAP: ENCODE-distal
- FHL1: ENCODE-proximal
- MAP3K5: ENCODE-proximal
- SRSF6: ENCODE-proximal
- ARHGAP32: ENCODE-distal
- CCL14: ENCODE-distal
- NCALD: ENCODE-distal
- PARP14: ENCODE-distal
- ELOVL2: ENCODE-distal, ENCODE-proximal
- ANKRD39: ENCODE-proximal
- AOC3: ENCODE-distal
- STAG2: ENCODE-proximal
- MYH7: ENCODE-distal
- MLF2: ENCODE-proximal
- KPNB1: ENCODE-distal
- ANO3: ENCODE-distal
- MYBPH: ENCODE-distal
- SMARCE1: ENCODE-distal
- ALDH1A1: ENCODE-distal
- ANXA8: ENCODE-distal
- KRTCAP2: ENCODE-proximal
- KDM5B: ENCODE-distal
- EPHA4: ENCODE-proximal
- IL6 (interleukin 6): ENCODE-proximal
- BCLAF1: ENCODE-distal
- TANGO2: ENCODE-proximal
- TRIM46: ENCODE-proximal
- SUB1: ENCODE-distal
- IFI35: ENCODE-proximal
- SNX18 (sorting nexin 18): ENCODE-proximal
- NECAB2: ENCODE-proximal
- PSMB9: ENCODE-distal
- CPN2: ENCODE-distal
- FADS3: ENCODE-distal
- MYOF: ENCODE-proximal
- C3orf36 (chromosome 3 putative open reading frame 36): ENCODE-proximal
- MAPK1: ENCODE-proximal
- SLC25A51: ENCODE-proximal
- PXN: ENCODE-proximal
- MMP28: ENCODE-proximal
- GLI1: ENCODE-proximal
- CTSH: ENCODE-distal
- RASGRP1: ENCODE-distal
- NEURL3: ENCODE-proximal
- VARS1: ENCODE-proximal
- MAP4K5: ENCODE-proximal
- SRGAP1: ENCODE-proximal
- WDR54: ENCODE-distal
- NHERF1: ENCODE-distal, ENCODE-proximal
- CNP: ENCODE-proximal
- ITGAL: ENCODE-distal
- JUNB: ENCODE-proximal
- CMBL: ENCODE-distal
- HCFC1: ENCODE-distal
- DNMT3B: ENCODE-proximal
- NHEJ1: ENCODE-proximal
- GRPR: ENCODE-proximal
- SH3GL3: ENCODE-proximal
- EFNA4: ENCODE-proximal
- SCN8A: ENCODE-distal
- DSCR8: ENCODE-distal
- PISD: ENCODE-distal
- MIR1915HG: ENCODE-proximal
- CA2: ENCODE-distal
- MRPL52: ENCODE-proximal
- TOR2A: ENCODE-proximal
- ADCK5: ENCODE-proximal
- DOK7: ENCODE-distal
- AJUBA: ENCODE-proximal
- HAS1: ENCODE-distal
- DDX17: ENCODE-distal
- CEMIP2: ENCODE-proximal
- ID2: ENCODE-proximal
- STARD13: ENCODE-distal
- YPEL1: ENCODE-proximal
- SLC36A1: ENCODE-proximal
- NUCLEOLIN: ENCODE-distal
- GP1BB: ENCODE-proximal
- RNF152: ENCODE-proximal
- KCNJ6: ENCODE-distal, ENCODE-proximal
- RAMP1: ENCODE-distal, ENCODE-proximal
- CORO1A (coronin 1A): ENCODE-distal
- HLA-DRA (major histocompatibility complex, class II, DR alpha): ENCODE-distal
- RERG: ENCODE-proximal
- MTPAP: ENCODE-distal
- FGD6: ENCODE-proximal
- ZSCAN31 (zinc finger and SCAN domain containing 31): ENCODE-proximal
- SMCO4: ENCODE-proximal
- ASH2L: ENCODE-distal
- CXCL16: ENCODE-distal
- POMK: ENCODE-proximal
- P2RY10: ENCODE-distal
- BRCA1: ENCODE-distal
- ANTXR1: ENCODE-proximal
- BCL2: ENCODE-distal, ENCODE-proximal
- AFDN (afadin, adherens junction formation factor): ENCODE-distal
- LYZ: ENCODE-distal
- BUB1: ENCODE-distal
- AANAT: ENCODE-proximal
- MYH3: ENCODE-distal
- CXCR1: ENCODE-distal
- LILRB1: ENCODE-distal
- GPATCH4: ENCODE-proximal
- SRRM1: ENCODE-distal
- GLTPD2: ENCODE-distal
- ARHGAP15: ENCODE-distal
- CD80: ENCODE-distal
- FAAP20: ENCODE-proximal
- FUT3: ENCODE-distal
- DYNLL2: ENCODE-distal
- GRK5: ENCODE-proximal
- RGPD5: ENCODE-proximal
- IGFBP3: ENCODE-proximal
- SST (somatostatin): ENCODE-proximal
- STAT3 (signal transducer and activator of transcription 3): ENCODE-distal
- CLTB: ENCODE-proximal
- NIBAN3 (niban apoptosis regulator 3): ENCODE-distal
- ITGAX: ENCODE-distal
- LPAR2 (lysophosphatidic acid receptor 2): ENCODE-distal
- HLA-DMA: ENCODE-distal
- BHLHE40: ENCODE-proximal
- TCP11 (t-complex 11): ENCODE-proximal
- DTX4: ENCODE-proximal
- PAFAH2: ENCODE-proximal
- PHLDA1: ENCODE-proximal
- TEX15 (testis expressed 15, meiosis and synapsis associated): ENCODE-distal
- DGKI (diacylglycerol kinase iota): ENCODE-distal
- EIF3F: ENCODE-proximal
- GPR15LG: ENCODE-distal
- DENR: ENCODE-proximal
- ZNF587: ENCODE-distal
- TKTL1: ENCODE-distal
- CST9: ENCODE-proximal
- SCN3A: ENCODE-proximal
- NME1: ENCODE-proximal
- CD70: ENCODE-distal
- CLDN11: ENCODE-proximal
- GGT7: ENCODE-proximal
- EPB41L2: ENCODE-distal
- ABCA10: ENCODE-proximal
- TSPAN12: ENCODE-distal
- RGS4: ENCODE-proximal
- TNFRSF21: ENCODE-proximal
- RPL10A: ENCODE-proximal
- SOCS1 (suppressor of cytokine signaling 1): ENCODE-proximal
- EIF5A (eukaryotic translation initiation factor 5A): ENCODE-distal
- AP4E1: ENCODE-proximal
- TAP2: ENCODE-proximal
- ZCCHC7: ENCODE-distal
- H1-1: ENCODE-distal
- DCAF11: ENCODE-proximal
- SLC60A2: ENCODE-proximal
- PROC: ENCODE-distal
- FRS3: ENCODE-proximal
- RNF215: ENCODE-proximal
- NRG1: ENCODE-proximal
- PRNP: ENCODE-distal
- EXT1: ENCODE-proximal
- IP6K3: ENCODE-distal
- GREB1: ENCODE-distal
- CRYZL1: ENCODE-distal
- GFM2: ENCODE-distal
- CEACAM21: ENCODE-distal
- NLRP12 (NLR family pyrin domain containing 12): ENCODE-proximal
- IRF2: ENCODE-distal
- UBAC1 (UBA domain containing 1): ENCODE-distal
- ZFP36L2: ENCODE-proximal
- CDH5 (cadherin 5): ENCODE-distal
- FBXL15 (F-box and leucine rich repeat protein 15): ENCODE-distal
- HECTD1: ENCODE-proximal
- PIM1: ENCODE-proximal
- SLC45A2: ENCODE-distal
- OSER1: ENCODE-proximal
- CTSS: ENCODE-distal
- GTPBP2: ENCODE-distal
- CEMIP: ENCODE-proximal
- NOD2: ENCODE-distal
- TRPM4: ENCODE-distal
- ATP6V1G2: ENCODE-proximal
- TOP3B: ENCODE-proximal
- DGAT2: ENCODE-proximal
- GJB4: ENCODE-distal
- SERPIND1: ENCODE-distal
- TMEM14A: ENCODE-proximal
- FCRL2: ENCODE-distal
- RNASE7: ENCODE-distal
- VWDE: ENCODE-distal
- UNC93A: ENCODE-proximal
- HOXB9: ENCODE-distal
- NOP10: ENCODE-proximal
- SLC29A1: ENCODE-distal
- CCDC124: ENCODE-proximal
- LPIN3: ENCODE-proximal
- EPHB1: ENCODE-proximal
- PARP3: ENCODE-proximal
- FNTB (farnesyltransferase, CAAX box, subunit beta): ENCODE-proximal
- CRYBG1: ENCODE-distal
- METTL25B: ENCODE-proximal
- MED23: ENCODE-proximal
- ST8SIA2 (ST8 alpha-N-acetyl-neuraminide alpha-2,8-sialyltransferase 2): ENCODE-distal
- KHNYN: ENCODE-proximal
- MOGAT2: ENCODE-distal
- RNF150: ENCODE-proximal
- KRT13 (keratin 13): ENCODE-distal
- DHRS1: ENCODE-proximal
- CENPB: ENCODE-proximal
- BCL2L1: ENCODE-proximal
- ALCAM: ENCODE-proximal
- MYOG: ENCODE-distal
- MYO16 (myosin XVI): ENCODE-distal
- SHD: ENCODE-distal
- TP53RK: ENCODE-proximal
- PRSS48: ENCODE-proximal
- PPIB: ENCODE-proximal
- DECR1: ENCODE-proximal
- DSCR4: ENCODE-distal
- SP140: ENCODE-distal
- H2BC6: ENCODE-distal
- DOP1A: ENCODE-proximal
- USP20: ENCODE-distal
- HOXC5 (homeobox C5): ENCODE-proximal
- CTTNBP2NL: ENCODE-proximal
- PSMD9: ENCODE-proximal
- SOAT2: ENCODE-distal
- MLLT3: ENCODE-proximal
- CBLN3: ENCODE-proximal
- SERPINA1: ENCODE-distal
- PCP4: ENCODE-proximal
- OMA1: ENCODE-proximal
- MTRNR2L4: ENCODE-distal
- CDH11: ENCODE-distal
- CXCR3: ENCODE-distal
- PTK6: ENCODE-proximal
- TRIB1: ENCODE-proximal
- PLEKHS1: ENCODE-distal
- RHOXF2B: ENCODE-distal
- HSPB6: ENCODE-distal
- HPN: ENCODE-distal
- CYB561: ENCODE-distal
- GINS4: ENCODE-proximal
- SUFU: ENCODE-proximal
- S100A10: ENCODE-proximal
- CDK3: ENCODE-proximal
- SSBP2: ENCODE-proximal
- SNAI2: ENCODE-proximal
- PTPN7: ENCODE-distal
- SLC26A9 (solute carrier family 26 member 9): ENCODE-proximal
- NEDD9: ENCODE-distal
- TAF15: ENCODE-proximal
- AHCY (adenosylhomocysteinase): ENCODE-proximal
- ZC3H7A: ENCODE-distal
- COPZ1 (coat protein complex I subunit zeta 1): ENCODE-proximal
- FITM1: ENCODE-distal
- DEFB1 (defensin beta 1): ENCODE-proximal
- KCNK2: ENCODE-distal
- TIPARP: ENCODE-proximal
- TBC1D8 (TBC1 domain family member 8): ENCODE-proximal
- APOC1: ENCODE-distal
- PPFIBP2: ENCODE-proximal
- H2AC6: ENCODE-distal
- RHBG: ENCODE-distal
- PITPNC1: ENCODE-proximal
- HSH2D: ENCODE-distal
- ANXA2P2: ENCODE-proximal
- CHI3L2 (chitinase 3 like 2): ENCODE-proximal
- HOXC10: ENCODE-proximal
- FOXA2: ENCODE-proximal
- PLXNB3: ENCODE-proximal
- MMP10: ENCODE-distal
- ALOX15B (arachidonate 15-lipoxygenase type B): ENCODE-distal
- LSM11: ENCODE-proximal
- KISS1: ENCODE-distal
- GCSAM: ENCODE-distal, ENCODE-proximal
- ACAN: ENCODE-distal
- OLA1: ENCODE-distal
- SLC25A1: ENCODE-proximal
- BDH2: ENCODE-proximal
- GNPDA2: ENCODE-distal
- ACKR3: ENCODE-proximal
- BEST1: ENCODE-proximal
- TFEC: ENCODE-distal
- CPSF1: ENCODE-proximal
- CDC37: ENCODE-proximal
- TKFC: ENCODE-distal
- STAM2: ENCODE-proximal
- KRT31: ENCODE-distal
- SCEL: ENCODE-distal
- FFAR1: ENCODE-proximal
- CROCCP2: ENCODE-proximal
- MTFMT: ENCODE-proximal
- IRF2BP2: ENCODE-proximal
- PRMT2IP: ENCODE-proximal
- HTR1E: ENCODE-proximal
- LAMA3: ENCODE-distal
- HNRNPUL1: ENCODE-proximal
- FAM43A: ENCODE-proximal
- PDIK1L: ENCODE-distal
- PTGIR: ENCODE-distal
- KATNBL1: ENCODE-proximal
- AGO2: ENCODE-proximal
- ALG10: ENCODE-proximal
- ZNF341: ENCODE-proximal
- RTN4R: ENCODE-proximal
- PDLIM3: ENCODE-distal
- PPIP5K2: ENCODE-distal
- IL4I1: ENCODE-distal
- AHDC1: ENCODE-proximal
- SDR42E1: ENCODE-distal
- CCDC175: ENCODE-proximal
- FITM2: ENCODE-proximal
- CHD9: ENCODE-proximal
- ARHGAP27: ENCODE-distal
- LMO1: ENCODE-proximal
- FDFT1: ENCODE-distal
- MYEOV: ENCODE-distal
- ALOX5AP: ENCODE-distal
- OPTN: ENCODE-distal
- DUSP13A: ENCODE-proximal
- STAT6 (signal transducer and activator of transcription 6): ENCODE-proximal
- PXDC1: ENCODE-proximal
- PLEKHJ1: ENCODE-proximal
- KRT14: ENCODE-distal
- RAET1E: ENCODE-distal
- CLSTN2: ENCODE-proximal
- MYO1B: ENCODE-distal, ENCODE-proximal
- EBI3: ENCODE-distal
- SMNDC1 (survival motor neuron domain containing 1): ENCODE-proximal
- PTPRC (protein tyrosine phosphatase receptor type C): ENCODE-distal
- IL36G: ENCODE-distal
- BCL2A1: ENCODE-distal
- PCDHGA10: ENCODE-proximal
- GPR18: ENCODE-distal
- EGLN3: ENCODE-distal
- TMEM156: ENCODE-distal
- ARFRP1: ENCODE-proximal
- NFATC4: ENCODE-proximal
- HLA-DMB: ENCODE-distal
- PCK2: ENCODE-proximal
- LYPD3: ENCODE-distal
- RAB34: ENCODE-distal
- TRIM24: ENCODE-distal
- SLC4A8: ENCODE-distal
- COL12A1: ENCODE-proximal
- LRPPRC: ENCODE-distal
- GNA15: ENCODE-distal
- ZNF280B: ENCODE-proximal
- TMBIM1: ENCODE-proximal
- TUBB1: ENCODE-distal
- GPRC5B: ENCODE-proximal
- NYAP1: ENCODE-proximal
- MAML2: ENCODE-proximal
- SPATA20 (spermatogenesis associated 20): ENCODE-proximal
- SBSN (suprabasin): ENCODE-distal
- DMBT1 (deleted in malignant brain tumors 1): ENCODE-distal
- FLNB: ENCODE-proximal
- SLC39A5 (solute carrier family 39 member 5): ENCODE-distal
- CCN2: ENCODE-proximal
- SLC35D4: ENCODE-distal
- TMEM255B: ENCODE-distal
- FERMT1: ENCODE-distal
- HLA-DPB1: ENCODE-distal
- HCN2: ENCODE-distal
- CNEP1R1: ENCODE-proximal
- CCDC116: ENCODE-proximal
- PPM1J: ENCODE-proximal
- DNAH14: ENCODE-distal
- NOP9: ENCODE-proximal
- RCL1: ENCODE-distal
- ZNF786: ENCODE-proximal
- AGR3: ENCODE-distal
- EBF3: ENCODE-distal
- SLC38A12: ENCODE-proximal
- SEPHS2: ENCODE-distal
- KRT5: ENCODE-distal
- CITED1: ENCODE-distal
- TMEM51: ENCODE-proximal
- ELN (elastin): ENCODE-distal
- GADD45G (growth arrest and DNA damage inducible gamma): ENCODE-proximal
- FNBP1 (formin binding protein 1): ENCODE-distal
- CAPN2: ENCODE-proximal
- TPD52L2: ENCODE-proximal
- CPSF4L: ENCODE-proximal
- GSC (goosecoid homeobox): ENCODE-distal
- TRIB2: ENCODE-proximal
- PLXNA2: ENCODE-proximal
- MOV10L1: ENCODE-proximal
- ASB6: ENCODE-proximal
- CLUL1: ENCODE-proximal
- HCST: ENCODE-distal
- LZTR1: ENCODE-proximal
- SDE2: ENCODE-distal
- RHOXF2 (Rhox homeobox family member 2): ENCODE-distal
- CCDC144CP: ENCODE-proximal
- METTL5: ENCODE-proximal
- NECTIN4: ENCODE-distal
- NHLRC1: ENCODE-proximal
- CD55: ENCODE-proximal
- ISM2 (isthmin 2): ENCODE-distal
- ZBTB20 (zinc finger and BTB domain containing 20): ENCODE-proximal
- ARMC12: ENCODE-proximal
- PLCG2: ENCODE-distal
- NR3C1: ENCODE-proximal
- AKR1C1: ENCODE-distal
- NETO2: ENCODE-proximal
- CITED2: ENCODE-proximal
- SOX8: ENCODE-distal
- PTPRS: ENCODE-distal
- ARHGEF25: ENCODE-distal
- ECD: ENCODE-distal
- VPS13D: ENCODE-distal
- ARHGEF10L: ENCODE-distal
- KRT8 (keratin 8): ENCODE-proximal
- ADRM1: ENCODE-proximal
- JAG1: ENCODE-proximal
- PTP4A1: ENCODE-proximal
- NOTUM: ENCODE-distal, ENCODE-proximal
- SIRPB1: ENCODE-distal
- GRHL3: ENCODE-distal
- KRT6A: ENCODE-distal
- H2AC8: ENCODE-distal
- CAV1: ENCODE-proximal
- DDAH2: ENCODE-proximal
- HAS3: ENCODE-distal
- CIMIP5: ENCODE-proximal
- TMEM114: ENCODE-proximal
- NSMAF: ENCODE-distal
- SAMSN1: ENCODE-distal
- ODAD1: ENCODE-proximal
- CEP250: ENCODE-proximal
- LITAF: ENCODE-distal
- C1orf220: ENCODE-proximal
- ANK1: ENCODE-distal
- TFAP2A: ENCODE-proximal
- DTWD2: ENCODE-proximal
- LSR: ENCODE-distal
- RHOB: ENCODE-proximal
- RUFY4: ENCODE-proximal
- MAP7: ENCODE-proximal
- SYS1: ENCODE-proximal
- GABRA5: ENCODE-proximal
- DENND1C: ENCODE-distal
- ADAM19: ENCODE-distal
- SPG11 (SPG11 vesicle trafficking associated, spatacsin): ENCODE-proximal
- G6PC1: ENCODE-distal
- MND1: ENCODE-proximal
- ZNF280A: ENCODE-proximal
- ANO1: ENCODE-distal
- PIK3R1: ENCODE-proximal
- GPR19: ENCODE-proximal
- UBE2V1: ENCODE-proximal
- KRT1: ENCODE-distal
- FAM78A: ENCODE-proximal
- NACC1: ENCODE-distal
- EPHA3 (EPH receptor A3): ENCODE-distal
- EFNB1: ENCODE-proximal
- C11orf86: ENCODE-proximal
- PTGS1: ENCODE-distal
- CAPS: ENCODE-distal
- LCP1: ENCODE-distal
- MYH14: ENCODE-distal
- ACO1 (aconitase 1): ENCODE-proximal
- GRB2: ENCODE-proximal
- YAP1: ENCODE-distal
- ETV4: ENCODE-distal
- ACSS1: ENCODE-proximal
- FGFBP2: ENCODE-proximal
- ERCC4: ENCODE-proximal
- NKG7: ENCODE-distal
- RAB5IF: ENCODE-proximal
- CXCL17 (C-X-C motif chemokine ligand 17): ENCODE-proximal
- CXADR: ENCODE-distal
- CORO1C: ENCODE-distal
- IL23R: ENCODE-distal
- ATN1 (atrophin 1): ENCODE-proximal
- NEK6: ENCODE-distal
- EPB41: ENCODE-proximal
- MRGBP: ENCODE-proximal
- SMIM29: ENCODE-proximal
- CRTAM: ENCODE-distal
- TLR6: ENCODE-distal
- DLK1: ENCODE-distal
- HECW2: ENCODE-distal
- FMNL1: ENCODE-distal
- GEMIN8: ENCODE-proximal
- TUBGCP2: ENCODE-distal
- PTGER4: ENCODE-proximal
- CD22: ENCODE-distal
- MYLIP: ENCODE-proximal
- FOXL1: ENCODE-distal
- PCDHAC1: ENCODE-proximal
- PLA1A: ENCODE-distal
- GPR87 (G protein-coupled receptor 87): ENCODE-distal
- PRDM1: ENCODE-proximal
- SF3A2: ENCODE-proximal
- EPOP: ENCODE-proximal
- BCL6: ENCODE-proximal
- RECQL5: ENCODE-distal
- UBE2L6: ENCODE-proximal
- OLFML3: ENCODE-proximal
- COMT: ENCODE-proximal
- LEF1: ENCODE-distal
- ZNF334: ENCODE-proximal
- GAD1: ENCODE-proximal
- GPR84: ENCODE-proximal
- GPR183: ENCODE-distal
- GGTLC2: ENCODE-distal
- ARPC3: ENCODE-proximal
- MYL2: ENCODE-distal
- STAR (steroidogenic acute regulatory protein): ENCODE-distal
- RGS3: ENCODE-proximal
- DARS1: ENCODE-distal
- IL21R: ENCODE-distal
- MAGEA12: ENCODE-distal
- LAT: ENCODE-distal
- PCDHB5: ENCODE-distal
- SCIMP: ENCODE-distal
- ZBBX: ENCODE-proximal
- MYO3B: ENCODE-distal
- WARS1: ENCODE-proximal
- HDAC7 (histone deacetylase 7): ENCODE-distal
- HVCN1: ENCODE-distal
- ERMN: ENCODE-proximal
- CLCF1: ENCODE-proximal
- LSM4: ENCODE-proximal
- ZG16B: ENCODE-distal
- SRXN1: ENCODE-proximal
- TLCD1: ENCODE-proximal
- DPYSL3: ENCODE-proximal
- LUZP4: ENCODE-distal
- TSLIG3C: ENCODE-proximal
- RBM17: ENCODE-proximal
- DMKN: ENCODE-distal
- HPD (4-hydroxyphenylpyruvate dioxygenase): ENCODE-proximal
- PIK3R5: ENCODE-distal
- N4BP2: ENCODE-proximal
- SPHK1: ENCODE-distal
- ALPL: ENCODE-distal
- ZFP36: ENCODE-proximal
- PDHA1: ENCODE-proximal
- NFKBIA: ENCODE-proximal
- SOX18: ENCODE-proximal
- RAD51D: ENCODE-proximal
- SERHL2 (serine hydrolase like 2): ENCODE-distal
- ROR1: ENCODE-proximal
- FAM184A: ENCODE-proximal
- NAT9: ENCODE-proximal
- DHRS4: ENCODE-proximal

Transcription factor: RAD21 (RAD21 cohesin complex component)
